KLHL15: innate immunity interactions
Curated in InnateDB. Organism: Homo sapiens.

- CUL3 physically associates with KLHL15 (physical association). anti tag coimmunoprecipitation, epithelial cell, embryonic kidney cell line, PMID 21145461